NtrC regulon
Sinorhizobium meliloti 1021, RegPrecise 3

Biological process: Nitrogen assimilation
Effector: Phosphorylated NtrB, signal histidine kinase
Regulator family: Fis
Regulator locus tag: SMc01043
Regulog: NtrC - Rhizobiales
Regulator type: Transcription factor
Regulation mode: activator (repressor)
Size: 8 genes in 4 operons
Method: comparative genomics reconstruction; positions are relative to the first gene's start codon

Regulated operons:
- narK. Sites: TGCACGATAATTGGGCA at -306 (score 4.5); GGCCCAATATTTGACCA at -276 (score 3.9). Genes: narK (SMb20436): Nitrate/nitrite antiporter.
- glnB-glnA. Sites: TGACTAAGAAATGTGCA at -286 (score 4.4); TGCTCAAATAACATGCT at -254 (score 4.1). Genes: glnB (SMc00947): Nitrogen regulatory protein P-II; glnA (SMc00948): Glutamine synthetase type I (EC 6.3.1.2).
- nifR3-ntrB-ntrC. Site: TGTCTAAAAATAGTGCA at -25 (score 4). Genes: nifR3 (SMc01041): Predicted oxidoreductase, FAD binding; ntrB (SMc01042): Nitrogen regulation protein NR(II) (EC 2.7.3.-); ntrC (SMc01043): Nitrogen regulation protein NR(I), Fis family.
- glnK-amtB. Site: TGCTTATATTTTAATCA at -214 (score 4.9). Genes: glnK (SMc03806): Nitrogen regulatory protein P-II; amtB (SMc03807): Ammonium transporter.
